AMP + Pyrophosphate = Adenine + D-5-Phospho-ribosyl 1-diphosphate ( Purine nucleotides and Nucleosides metabolism )

Organism: Homo sapiens
Source: INOH (Pathway Commons 12) MI0030846

Steps:

(1) Transference
Reaction: AMP + Pyrophosphate <=> D-5-Phospho-ribosyl 1-diphosphate + Adenine
Location: cell
Catalyst: APRT
Where:
  D-5-Phospho-ribosyl 1-diphosphate = 5-O-phosphono-alpha-D-ribofuranosyl diphosphate
Follows, from another pathway: ATP + AMP = 2 ADP ( Purine nucleotides and Nucleosides metabolism ); Adenylo-succinic acid = AMP + Fumaric acid ( Purine nucleotides and Nucleosides metabolism ); Adenosine + Orthophosphate = Adenine + D-Ribose 1-phosphate ( Purine nucleotides and Nucleosides metabolism ); Deoxy-adenosine + Orthophosphate = 2-Deoxy-D-ribose 1-phosphate + Adenine ( Purine nucleotides and Nucleosides metabolism )

Participating genes (1): APRT